Signalling family: GRP signalling
Organism: Mus musculus
Source: CellChatDB v2

Ligand -> receptor pairs (+ joins subunits):
Grp -> Nmbr (secreted signaling; PMID 25209280, 29133874)

Ligand-side genes: Grp (Gastrin-releasing peptide)
Receptor genes: Nmbr (Neuromedin-B receptor)